Organism: Escherichia coli
Category: Protein Pathway / Gene Regulatory; Cellular Response

## Description
The glucuronate pathway operon is a bicistronic operon consisting of the genes uxuA and uxuB. The transcription of this operon is activated by CRP-cAMP DNA-binding transcriptional dual regulator binding to -57.5 or -142.5 bp off the promoter. The transcription of the operon can be repressed by multiple means: -UxuR (UxuR DNA-binding transcriptional repressor) binding -159.5 or -53.5 off the promoter -ExuR (ExuR DNA-binding transcriptional repressor) binding to -159.5 or -53.5 off the promoter -OxyR (OxyR DNA-binding transcriptional dual regulator) binding to -54 or -32 off the promoter

## Reactions
1. CRP-cAMP DNA-binding transcriptional dual regulator (crp) => CRP-cAMP DNA-binding transcriptional dual regulator (crp) (the change is not specified)
2. RNA polymerase sigma 70 (Escherichia coli)_Promoter (rpoC, rpoB, rpoA, rpoD) => RNA polymerase sigma 70 (rpoC, rpoB, rpoA, rpoD)
3. RNA polymerase sigma 70 (rpoC, rpoB, rpoA, rpoD) => RNA polymerase sigma 70 (Escherichia coli)_Promoter (rpoC, rpoB, rpoA, rpoD)

## Proteins
DNA-directed RNA polymerase subunit beta (rpoB, P0A8V2); DNA-directed RNA polymerase subunit beta' (rpoC, P0A8T7); cAMP-activated global transcriptional regulator CRP (crp, P0ACJ8); RNA polymerase, sigma 70 (sigma D) factor (rpoD, P00579); DNA-directed RNA polymerase subunit alpha (rpoA, P0A7Z4)

## References
PMID 15516583, PMID 3083215, PMID 14529615, PMID 8550444, PMID 8892825, PMID 6281232, PMID 3929016, PMID 7007313, PMID 11115104, PMID 11443091, PMID 15520470, PMID 6266829, PMID 8265357, PMID 9278503, PMID 6379605, PMID 2235479, PMID 323055, PMID 6287430, PMID 6278450, PMID 6269063, PMID 16738553, PMID 7610040, PMID 6280141, PMID 6280140

Pathway: Operon: Glucuronate Pathway (SMP0002274, PW002342)